Curated chemical-gene interactions, Comparative Toxicogenomics Database
Organism: organism not stated

Effects on cell and tissue processes:
- the compound results in decreased xenobiotic transport (PMID 16556082)
- [the compound results in decreased xenobiotic transport] which results in decreased uptake of Quinolones (PMID 16556082)

Compound: Iron Compounds (MeSH D058085)
